Candidate Homo sapiens genes, from OCR of the figure and alias matching: SRC, CTNNB1, FOXC2, TF

Caption: EP receptors and their downstream signaling: PGE2 binds to its cognate receptors, the E-series of prostaglandin receptors (EP1–EP4) on the plasma membrane and nuclear membrane. These receptors are also present on tumor cells, stromal cells and immune effector cells such as neutrophils, mast cells, monocytes, macrophages, myeloid dendritic cells, natural killer (NK) cells, plasma cells, and lymphoid dendritic cells (inset). Major signaling pathways involve activation of activation of phospholipase C (PLC) resulting in the increase in intracellular calcium (EP1), also the activation of PKC, NF-κB, adenylate cyclase; AC (EP2 and EP4) and subsequent surge in cAMP, and inhibition of adenylate cyclase (EP3). EP4 stimulates cAMP-independent signaling through activation of GRK/β-arrestin/Src/PI3K/GSK3 pathway, leading to the nuclear translocation of β-catenin. These signaling pathways subsequently induce the nuclear translocation/activation of transcription factors, which bind to the promoters of genes involved in cell cycle survival, anti-apoptosis, angiogenesis, immune evasion, and cell proliferation.
Paper: Arachidonic Acid Derived Lipid Mediators Influence Kaposi’s Sarcoma-Associated Herpesvirus Infection and Pathogenesis. Jayashree A. Chandrasekharan, et al. Front Microbiol. 2019;10:358. PMC6422901, FIGURE 3
Pathway figure: EP receptors and their downstream signaling: PGE2 binds to its cognate receptors, the E-series of prostaglandin receptors (EP1–EP4) on the plasma membrane and nuclear membrane
